Transport, Inner Membrane in Escherichia coli UMNK88 (part 1 of 3)
Subsystem of iUMNK88_1353, a genome-scale metabolic model of Escherichia coli UMNK88. It holds 333 reactions and 242 genes.

1. 1,2 diacylglycerol transport via flipping (periplasm to cytoplasm, n-C12:0) (12DGR120tipp)
   1,2-Diacyl-sn-glycerol (didodecanoyl, n-C12:0) [periplasm] → 1,2-Diacyl-sn-glycerol (didodecanoyl, n-C12:0) [cytosol]
   MetaNetX MNXR94675

2. 1,2 diacylglycerol transport via flipping (periplasm to cytoplasm, n-C14:0) (12DGR140tipp)
   1,2-Diacyl-sn-glycerol (ditetradecanoyl, n-C14:0) [periplasm] → 1,2-Diacyl-sn-glycerol (ditetradecanoyl, n-C14:0) [cytosol]
   MetaNetX MNXR94676

3. 1,2 diacylglycerol transport via flipping (periplasm to cytoplasm, n-C14:1) (12DGR141tipp)
   1,2-Diacyl-sn-glycerol (ditetradec-7-enoyl, n-C14:1) [periplasm] → 1,2-Diacyl-sn-glycerol (ditetradec-7-enoyl, n-C14:1) [cytosol]
   MetaNetX MNXR94677

4. 1,2 diacylglycerol transport via flipping (periplasm to cytoplasm, n-C16:0) (12DGR160tipp)
   1,2-Diacyl-sn-glycerol (dihexadecanoyl, n-C16:0) [periplasm] → 1,2-Diacyl-sn-glycerol (dihexadecanoyl, n-C16:0) [cytosol]
   MetaNetX MNXR94678

5. 1,2 diacylglycerol transport via flipping (periplasm to cytoplasm, n-C16:1) (12DGR161tipp)
   1,2-Diacyl-sn-glycerol (dihexadec-9-enoyl, n-C16:1) [periplasm] → 1,2-Diacyl-sn-glycerol (dihexadec-9-enoyl, n-C16:1) [cytosol]
   MetaNetX MNXR94679

6. 1,2 diacylglycerol transport via flipping (periplasm to cytoplasm, n-C18:0) (12DGR180tipp)
   1,2-Diacyl-sn-glycerol (dioctadecanoyl, n-C18:0) [periplasm] → 1,2-Diacyl-sn-glycerol (dioctadecanoyl, n-C18:0) [cytosol]
   MetaNetX MNXR94680

7. 1,2 diacylglycerol transport via flipping (periplasm to cytoplasm, n-C18:1) (12DGR181tipp)
   1,2-Diacyl-sn-glycerol (dioctadec-11-enoyl, n-C18:1) [periplasm] → 1,2-Diacyl-sn-glycerol (dioctadec-11-enoyl, n-C18:1) [cytosol]
   MetaNetX MNXR94681

8. (R)-Propane-1,2-diol facilitated transport (periplasm) (12PPDRtpp)
   (R)-Propane-1,2-diol [periplasm] ⇌ (R)-Propane-1,2-diol [cytosol]
   MetaNetX MNXR94683

9. (S)-Propane-1,2-diol facilitated transport (periplasm) (12PPDStpp)
   (S)-Propane-1,2-diol [periplasm] ⇌ (S)-Propane-1,2-diol [cytosol]
   MetaNetX MNXR94684

10. 1,4-alpha-D-glucan transport via ABC system (periplasm) (14GLUCANabcpp)
   1,4-alpha-D-glucan [periplasm] + ATP [cytosol] + H2O [cytosol] → 1,4-alpha-D-glucan [cytosol] + ADP [cytosol] + H+ [cytosol] + Phosphate [cytosol]
   Genes: UMNK88_4888 and UMNK88_4887 and UMNK88_4886 and UMNK88_4889
   MetaNetX MNXR94693

11. 2,3-diaminopropionate transport in via proton symport (23DAPPAt2pp)
   2,3-diaminopropionate [periplasm] + H+ [periplasm] → 2,3-diaminopropionate [cytosol] + H+ [cytosol]
   MetaNetX MNXR94727

12. 2-Acyl-sn-glycero-3-phosphatidate (n-C12:0) transporter via facilitated diffusion (periplasm) (2AGPA120tipp)
   2-dodecanoyl-sn-glycerol 3-phosphate [periplasm] → 2-dodecanoyl-sn-glycerol 3-phosphate [cytosol]
   Genes: UMNK88_3520
   MetaNetX MNXR94743

13. 2-Acyl-sn-glycero-3-phosphatidate (n-C14:0) transporter via facilitated diffusion (periplasm) (2AGPA140tipp)
   2-tetradecanoyl-sn-glycerol 3-phosphate [periplasm] → 2-tetradecanoyl-sn-glycerol 3-phosphate [cytosol]
   Genes: UMNK88_3520
   MetaNetX MNXR94744

14. 2-Acyl-sn-glycero-3-phosphatidate (n-C14:1) transporter via facilitated diffusion (periplasm) (2AGPA141tipp)
   2-tetradec-7-enoyl-sn-glycerol 3-phosphate [periplasm] → 2-tetradec-7-enoyl-sn-glycerol 3-phosphate [cytosol]
   Genes: UMNK88_3520
   MetaNetX MNXR94745

15. 2-Acyl-sn-glycero-3-phosphatidate (n-C16:0) transporter via facilitated diffusion (periplasm) (2AGPA160tipp)
   2-hexadecanoyl-sn-glycerol 3-phosphate [periplasm] → 2-hexadecanoyl-sn-glycerol 3-phosphate [cytosol]
   Genes: UMNK88_3520
   MetaNetX MNXR94746

16. 2-Acyl-sn-glycero-3-phosphatidate (n-C16:1) transporter via facilitated diffusion (periplasm) (2AGPA161tipp)
   2-hexadec-9-enoyl-sn-glycerol 3-phosphate [periplasm] → 2-hexadec-9-enoyl-sn-glycerol 3-phosphate [cytosol]
   Genes: UMNK88_3520
   MetaNetX MNXR94747

17. 2-Acyl-sn-glycero-3-phosphatidate (n-C18:0) transporter via facilitated diffusion (periplasm) (2AGPA180tipp)
   2-octadecanoyl-sn-glycerol 3-phosphate [periplasm] → 2-octadecanoyl-sn-glycerol 3-phosphate [cytosol]
   Genes: UMNK88_3520
   MetaNetX MNXR94748

18. 2-Acyl-sn-glycero-3-phosphatidate (n-C18:1) transporter via facilitated diffusion (periplasm) (2AGPA181tipp)
   2-octadec-11-enoyl-sn-glycerol 3-phosphate [periplasm] → 2-octadec-11-enoyl-sn-glycerol 3-phosphate [cytosol]
   Genes: UMNK88_3520
   MetaNetX MNXR94749

19. 2-Acyl-sn-glycero-3-phosphoethanolamine (n-C12:0) transporter via facilitated diffusion (periplasm) (2AGPE120tipp)
   2-Acyl-sn-glycero-3-phosphoethanolamine (n-C12:0) [periplasm] → 2-Acyl-sn-glycero-3-phosphoethanolamine (n-C12:0) [cytosol]
   Genes: UMNK88_3520
   MetaNetX MNXR94750

20. 2-Acyl-sn-glycero-3-phosphoethanolamine (n-C14:0) transporter via facilitated diffusion (periplasm) (2AGPE140tipp)
   2-Acyl-sn-glycero-3-phosphoethanolamine (n-C14:0) [periplasm] → 2-Acyl-sn-glycero-3-phosphoethanolamine (n-C14:0) [cytosol]
   Genes: UMNK88_3520
   MetaNetX MNXR94751

21. 2-Acyl-sn-glycero-3-phosphoethanolamine (n-C14:1) transporter via facilitated diffusion (periplasm) (2AGPE141tipp)
   2-Acyl-sn-glycero-3-phosphoethanolamine (n-C14:1) [periplasm] → 2-Acyl-sn-glycero-3-phosphoethanolamine (n-C14:1) [cytosol]
   Genes: UMNK88_3520
   MetaNetX MNXR94752

22. 2-Acyl-sn-glycero-3-phosphoethanolamine (n-C16:0) transporter via facilitated diffusion (periplasm) (2AGPE160tipp)
   2-Acyl-sn-glycero-3-phosphoethanolamine (n-C16:0) [periplasm] → 2-Acyl-sn-glycero-3-phosphoethanolamine (n-C16:0) [cytosol]
   Genes: UMNK88_3520
   MetaNetX MNXR94753

23. 2-Acyl-sn-glycero-3-phosphoethanolamine (n-C16:1) transporter via facilitated diffusion (periplasm) (2AGPE161tipp)
   2-Acyl-sn-glycero-3-phosphoethanolamine (n-C16:1) [periplasm] → 2-Acyl-sn-glycero-3-phosphoethanolamine (n-C16:1) [cytosol]
   Genes: UMNK88_3520
   MetaNetX MNXR94754

24. 2-Acyl-sn-glycero-3-phosphoethanolamine (n-C18:0) transporter via facilitated diffusion (periplasm) (2AGPE180tipp)
   2-Acyl-sn-glycero-3-phosphoethanolamine (n-C18:0) [periplasm] → 2-Acyl-sn-glycero-3-phosphoethanolamine (n-C18:0) [cytosol]
   Genes: UMNK88_3520
   MetaNetX MNXR94755

25. 2-Acyl-sn-glycero-3-phosphoethanolamine (n-C18:1) transporter via facilitated diffusion (periplasm) (2AGPE181tipp)
   2-Acyl-sn-glycero-3-phosphoethanolamine (n-C18:1) [periplasm] → 2-Acyl-sn-glycero-3-phosphoethanolamine (n-C18:1) [cytosol]
   Genes: UMNK88_3520
   MetaNetX MNXR94756

26. 2-Acyl-sn-glycero-3-phosphoglycerol (n-C12:0) transporter via facilitated diffusion (periplasm) (2AGPG120tipp)
   2-Acyl-sn-glycero-3-phosphoglycerol (n-C12:0) [periplasm] → 2-Acyl-sn-glycero-3-phosphoglycerol (n-C12:0) [cytosol]
   Genes: UMNK88_3520
   MetaNetX MNXR94764

27. 2-Acyl-sn-glycero-3-phosphoglycerol (n-C14:0) transporter via facilitated diffusion (periplasm) (2AGPG140tipp)
   2-Acyl-sn-glycero-3-phosphoglycerol (n-C14:0) [periplasm] → 2-Acyl-sn-glycero-3-phosphoglycerol (n-C14:0) [cytosol]
   Genes: UMNK88_3520
   MetaNetX MNXR94765

28. 2-Acyl-sn-glycero-3-phosphoglycerol (n-C14:1) transporter via facilitated diffusion (periplasm) (2AGPG141tipp)
   2-Acyl-sn-glycero-3-phosphoglycerol (n-C14:1) [periplasm] → 2-Acyl-sn-glycero-3-phosphoglycerol (n-C14:1) [cytosol]
   Genes: UMNK88_3520
   MetaNetX MNXR94766

29. 2-Acyl-sn-glycero-3-phosphoglycerol (n-C16:0) transporter via facilitated diffusion (periplasm) (2AGPG160tipp)
   2-Acyl-sn-glycero-3-phosphoglycerol (n-C16:0) [periplasm] → 2-Acyl-sn-glycero-3-phosphoglycerol (n-C16:0) [cytosol]
   Genes: UMNK88_3520
   MetaNetX MNXR94767

30. 2-Acyl-sn-glycero-3-phosphoglycerol (n-C16:1) transporter via facilitated diffusion (periplasm) (2AGPG161tipp)
   2-Acyl-sn-glycero-3-phosphoglycerol (n-C16:1) [periplasm] → 2-Acyl-sn-glycero-3-phosphoglycerol (n-C16:1) [cytosol]
   Genes: UMNK88_3520
   MetaNetX MNXR94768

31. 2-Acyl-sn-glycero-3-phosphoglycerol (n-C18:0) transporter via facilitated diffusion (periplasm) (2AGPG180tipp)
   2-Acyl-sn-glycero-3-phosphoglycerol (n-C18:0) [periplasm] → 2-Acyl-sn-glycero-3-phosphoglycerol (n-C18:0) [cytosol]
   Genes: UMNK88_3520
   MetaNetX MNXR94769

32. 2-Acyl-sn-glycero-3-phosphoglycerol (n-C18:1) transporter via facilitated diffusion (periplasm) (2AGPG181tipp)
   2-Acyl-sn-glycero-3-phosphoglycerol (n-C18:1) [periplasm] → 2-Acyl-sn-glycero-3-phosphoglycerol (n-C18:1) [cytosol]
   Genes: UMNK88_3520
   MetaNetX MNXR94770

33. 3-hydroxypropionate transport via proton symport (periplasm) (3HPPtpp)
   3-Hydroxypropanoate [cytosol] + H+ [cytosol] → 3-Hydroxypropanoate [periplasm] + H+ [periplasm]
   MetaNetX MNXR94905

34. 5-Methylthio-D-ribose transport via proton symport (periplasm) (5MTRtpp)
   5-Methylthio-D-ribose [cytosol] + H+ [cytosol] → 5-Methylthio-D-ribose [periplasm] + H+ [periplasm]
   MetaNetX MNXR95090

35. Acetaldehyde reversible transport (periplasm) (ACALDtpp)
   Acetaldehyde [periplasm] ⇌ Acetaldehyde [cytosol]
   Genes: none (spontaneous)
   MetaNetX MNXR95212

36. N-Acetyl-D-glucosamine transport via PEP:Pyr PTS  (periplasm) (ACGAptspp)
   N-Acetyl-D-glucosamine [periplasm] + Phosphoenolpyruvate [cytosol] → N-Acetyl-D-glucosamine 6-phosphate [cytosol] + Pyruvate [cytosol]
   Genes: (ptbA [UMNK88_3019] and ptsG [UMNK88_1371] and UMNK88_3017 and ptsP [UMNK88_3018]) or (nagE [UMNK88_715] and UMNK88_3017 and ptsP [UMNK88_3018])
   MetaNetX MNXR95253

37. Pyruvate reversible transport via proton symport (periplasm) (PYRt2rpp)
   H+ [periplasm] + Pyruvate [periplasm] ⇌ H+ [cytosol] + Pyruvate [cytosol]
   MetaNetX MNXR103385

38. N-acetyl-D-mannosamine transport via PTS  (periplasm) (ACMANAptspp)
   N-Acetyl-D-mannosamine [periplasm] + Phosphoenolpyruvate [cytosol] → N-Acetyl-D-mannosamine 6-phosphate [cytosol] + Pyruvate [cytosol]
   Genes: UMNK88_2287 and UMNK88_2288 and UMNK88_2289 and UMNK88_3017 and ptsP [UMNK88_3018]
   MetaNetX MNXR95275

39. Acetoacetate transport via proton symport  (periplasm) (ACACt2pp)
   Acetoacetate [periplasm] + H+ [periplasm] ⇌ Acetoacetate [cytosol] + H+ [cytosol]
   Genes: UMNK88_2772
   MetaNetX MNXR95207

40. N-acetylmuramate transport via PEP:Pyr PTS (periplasm) (ACMUMptspp)
   N-Acetylmuramate [periplasm] + Phosphoenolpyruvate [cytosol] → N-acetylmuramate 6-phosphate [cytosol] + Pyruvate [cytosol]
   Genes: ptbA [UMNK88_3019] and UMNK88_3032 and UMNK88_3017 and ptsP [UMNK88_3018]
   MetaNetX MNXR95278

41. N-acetylneuraminate proton symport (periplasm) (ACNAMt2pp)
   N-Acetylneuraminate [periplasm] + H+ [periplasm] → N-Acetylneuraminate [cytosol] + H+ [cytosol]
   Genes: UMNK88_3985
   Rhea 28990, 28989; MetaNetX MNXR95291

42. 2-oxoglutarate reversible transport via symport (periplasm) (AKGt2rpp)
   2-Oxoglutarate [periplasm] + H+ [periplasm] ⇌ 2-Oxoglutarate [cytosol] + H+ [cytosol]
   Genes: UMNK88_3239
   Rhea 29011, 29013; MetaNetX MNXR95661

43. D-alanyl-D-alanine (DalaDala) transport via ABC system (periplasm) (ALAALAabcpp)
   D-Alanyl-D-alanine [periplasm] + ATP [cytosol] + H2O [cytosol] → ADP [cytosol] + D-Alanyl-D-alanine [cytosol] + H+ [cytosol] + Phosphate [cytosol]
   Genes: (UMNK88_1892 and UMNK88_1891 and UMNK88_1890 and UMNK88_1889 and UMNK88_1888) or (UMNK88_4326 and UMNK88_4324 and UMNK88_4323 and UMNK88_4322 and UMNK88_4321)
   MetaNetX MNXR95677

44. O-Acetyl-L-serine export via facilitated transport (ACSERtpp)
   O-Acetyl-L-serine [cytosol] → O-Acetyl-L-serine [periplasm]
   Genes: UMNK88_3231 or UMNK88_1960
   Rhea 29659, 29660; MetaNetX MNXR95416

45. L-alanine transport via ABC system (periplasm) (ALAabcpp)
   L-Alanine [periplasm] + ATP [cytosol] + H2O [cytosol] → ADP [cytosol] + L-Alanine [cytosol] + H+ [cytosol] + Phosphate [cytosol]
   Genes: UMNK88_4223 and UMNK88_4224 and UMNK88_4226 and UMNK88_4230 and UMNK88_4225
   MetaNetX MNXR95703

46. L-alanine transport in via proton symport (periplasm) (ALAt2pp_copy2)
   L-Alanine [periplasm] + H+ [periplasm] ⇌ L-Alanine [cytosol] + H+ [cytosol]
   Rhea 29446, 29444; MetaNetX MNXR95704

47. L-alanine transport in via proton symport (periplasm) (ALAt2pp_copy1)
   L-Alanine [periplasm] + H+ [periplasm] → L-Alanine [cytosol] + H+ [cytosol]
   Genes: UMNK88_5155
   Rhea 29446, 29444; MetaNetX MNXR95704

48. Acetate reversible transport via proton symport (periplasm) (ACt2rpp)
   Acetate [periplasm] + H+ [periplasm] ⇌ Acetate [cytosol] + H+ [cytosol]
   MetaNetX MNXR95429

49. L-alanine transport in via sodium symport (periplasm) (ALAt4pp)
   L-Alanine [periplasm] + Sodium [periplasm] → L-Alanine [cytosol] + Sodium [cytosol]
   Genes: alsT [UMNK88_6]
   Rhea 29286, 29283; MetaNetX MNXR95692

50. Na+/Acetate symport (periplasm) (ACt4pp)
   Acetate [periplasm] + Sodium [periplasm] → Acetate [cytosol] + Sodium [cytosol]
   Genes: actP [UMNK88_4927]
   MetaNetX MNXR95430

51. Allantoin transport in via proton symport (periplasm) (ALLTNt2rpp)
   Allantoin [periplasm] + H+ [periplasm] ⇌ Allantoin [cytosol] + H+ [cytosol]
   Genes: UMNK88_561
   MetaNetX MNXR95770

52. D-allose transport via ABC system (periplasm) (ALLabcpp)
   D-Allose [periplasm] + ATP [cytosol] + H2O [cytosol] → ADP [cytosol] + D-Allose [cytosol] + H+ [cytosol] + Phosphate [cytosol]
   Genes: UMNK88_4952 and UMNK88_4953 and UMNK88_4951
   MetaNetX MNXR95775

53. Adenine transport via proton symport (reversible) (periplasm) (ADEt2rpp)
   Adenine [periplasm] + H+ [periplasm] ⇌ Adenine [cytosol] + H+ [cytosol]
   Genes: UMNK88_4459 or UMNK88_4473
   Rhea 28722, 28720; MetaNetX MNXR95446

54. Aerobactin transport via ABC system (periplasm) (ARBTNabcpp)
   Aerobactin [periplasm] + ATP [cytosol] + H2O [cytosol] → ADP [cytosol] + Aerobactin [cytosol] + H+ [cytosol] + Phosphate [cytosol]
   Genes: UMNK88_157 and UMNK88_155 and UMNK88_156
   MetaNetX MNXR95927

55. Arbutin transport via PEP:Pyr PTS (periplasm) (ARBTptspp)
   Arbutin [periplasm] + Phosphoenolpyruvate [cytosol] → Arbutin 6-phosphate [cytosol] + Pyruvate [cytosol]
   Genes: (bglF and UMNK88_3017 and ptsP [UMNK88_3018]) or (UMNK88_3388 and UMNK88_3017 and ptsP [UMNK88_3018])
   Rhea 34944, 34945; MetaNetX MNXR95932

56. L-asparagine transport via ABC system (periplasm) (ASNabcpp)
   L-Asparagine [periplasm] + ATP [cytosol] + H2O [cytosol] → ADP [cytosol] + L-Asparagine [cytosol] + H+ [cytosol] + Phosphate [cytosol]
   MetaNetX MNXR96065

57. L-asparagine reversible transport via proton symport (periplasm) (ASNt2rpp)
   L-Asparagine [periplasm] + H+ [periplasm] ⇌ L-Asparagine [cytosol] + H+ [cytosol]
   Genes: UMNK88_1857
   MetaNetX MNXR96066

58. Adenosine transport in via proton symport (periplasm) (ADNt2pp_copy1)
   Adenosine [periplasm] + H+ [periplasm] → Adenosine [cytosol] + H+ [cytosol]
   Genes: UMNK88_3663 or UMNK88_2992
   Rhea 29988, 29990; MetaNetX MNXR95461

59. Adenosine transport in via proton symport (periplasm) (ADNt2pp_copy2)
   Adenosine [periplasm] + H+ [periplasm] ⇌ Adenosine [cytosol] + H+ [cytosol]
   Genes: UMNK88_3007
   Rhea 29988, 29990; MetaNetX MNXR95461

60. Arsenite efflux via ATP hydrolysis (periplasm) (ASO3t8pp), EC 3.6.3.16
   Arsenite [cytosol] + ATP [cytosol] + H2O [cytosol] → ADP [cytosol] + Arsenite [periplasm] + H+ [cytosol] + Phosphate [cytosol]
   Genes: arsB [UMNK88_4279]
   Rhea 11351, 11348; MetaNetX MNXR96072

61. L-aspartate transport via ABC system (periplasm) (ASPabcpp), EC 3.6.3.21
   L-Aspartate [periplasm] + ATP [cytosol] + H2O [cytosol] → ADP [cytosol] + L-Aspartate [cytosol] + H+ [cytosol] + Phosphate [cytosol]
   Genes: gltI [UMNK88_692] and gltJ [UMNK88_691] and gltK [UMNK88_690] and gltL [UMNK88_689]
   Rhea 29039, 29040; MetaNetX MNXR96103

62. L-aspartate transport in via proton symport (periplasm) (ASPt2pp_copy2)
   L-Aspartate [periplasm] + H+ [periplasm] ⇌ L-Aspartate [cytosol] + H+ [cytosol]
   MetaNetX MNXR96106

63. L-ascorbate transport via PEP:Pyr PTS (periplasm) (ASCBptspp)
   L-Ascorbate [periplasm] + Phosphoenolpyruvate [cytosol] → L-ascorbate-6-phosphate [cytosol] + Pyruvate [cytosol]
   Genes: UMNK88_3017 and ptsP [UMNK88_3018] and UMNK88_5142 and UMNK88_5141 and UMNK88_5140
   MetaNetX MNXR138069

64. Aspartate transport via proton symport (2 H) (periplasm) (ASPt2_2pp)
   L-Aspartate [periplasm] + 2 H+ [periplasm] → L-Aspartate [cytosol] + 2 H+ [cytosol]
   Genes: UMNK88_4307
   Rhea 29288, 29289; MetaNetX MNXR96104

65. L-asparate transport via proton symport (3 H) (periplasm) (ASPt2_3pp)
   L-Aspartate [periplasm] + 3 H+ [periplasm] → L-Aspartate [cytosol] + 3 H+ [cytosol]
   Genes: UMNK88_5076 or UMNK88_4987
   MetaNetX MNXR96105

66. L-aspartate transport in via proton symport (periplasm) (ASPt2pp_copy1)
   L-Aspartate [periplasm] + H+ [periplasm] → L-Aspartate [cytosol] + H+ [cytosol]
   Genes: UMNK88_4939
   MetaNetX MNXR96106

67. Adenosylcobalamin transport via ABC system (periplasm) (ADOCBLabcpp)
   Adenosylcobalamin [periplasm] + ATP [cytosol] + H2O [cytosol] → Adenosylcobalamin [cytosol] + ADP [cytosol] + H+ [cytosol] + Phosphate [cytosol]
   Genes: UMNK88_2174 and UMNK88_2172 and UMNK88_162
   MetaNetX MNXR95471

68. Cobinamide transport via ABC system (uptake, periplasm) (CBIuabcpp), EC 3.6.3.33
   ATP [cytosol] + Cobinamide [periplasm] + H2O [cytosol] → ADP [cytosol] + Cobinamide [cytosol] + H+ [cytosol] + Phosphate [cytosol]
   Genes: UMNK88_2174 and UMNK88_2172 and UMNK88_162
   MetaNetX MNXR96467

69. Beta-alanine transport in via proton symport (periplasm) (BALAt2pp)
   Beta-Alanine [periplasm] + H+ [periplasm] → Beta-Alanine [cytosol] + H+ [cytosol]
   Genes: UMNK88_5155
   Rhea 29460, 29459; MetaNetX MNXR96212

70. Cob(1)alamin transport via ABC system (periplasm) (CBL1abcpp), EC 3.6.3.33
   ATP [cytosol] + Cob(I)alamin [periplasm] + H2O [cytosol] → ADP [cytosol] + Cob(I)alamin [cytosol] + H+ [cytosol] + Phosphate [cytosol]
   Genes: UMNK88_2174 and UMNK88_2172 and UMNK88_162
   MetaNetX MNXR96471

71. Biotin transport via proton symport (periplasm) (BTNt2ipp)
   Biotin [periplasm] + H+ [periplasm] → Biotin [cytosol] + H+ [cytosol]
   MetaNetX MNXR96334

72. Butanesulfonate transport via ABC system (periplasm) (BUTSO3abcpp)
   ATP [cytosol] + Butanesulfonate [periplasm] + H2O [cytosol] → ADP [cytosol] + Butanesulfonate [cytosol] + H+ [cytosol] + Phosphate [cytosol]
   Genes: (UMNK88_1091 and UMNK88_1088 and UMNK88_1089) or (tauA [UMNK88_415] and UMNK88_416 and UMNK88_417)
   MetaNetX MNXR96350

73. Butyrate transport via proton symport, reversible (periplasm) (BUTt2rpp)
   Butyrate (n-C4:0) [periplasm] + H+ [periplasm] ⇌ Butyrate (n-C4:0) [cytosol] + H+ [cytosol]
   Genes: UMNK88_2772
   MetaNetX MNXR96353

74. L-Cysteinylglycine (Cys-Gly) transport via ABC system (periplasm) (CGLYabcpp)
   ATP [cytosol] + Cys Gly [periplasm] + H2O [cytosol] → ADP [cytosol] + Cys Gly [cytosol] + H+ [cytosol] + Phosphate [cytosol]
   Genes: UMNK88_4326 and UMNK88_4324 and UMNK88_4323 and UMNK88_4322 and UMNK88_4321
   MetaNetX MNXR96656

75. Choline transport via ABC system (periplasm) (CHLabcpp)
   ATP [cytosol] + Choline [periplasm] + H2O [cytosol] → ADP [cytosol] + Choline [cytosol] + H+ [cytosol] + Phosphate [cytosol]
   Genes: UMNK88_2671 and UMNK88_2672 and UMNK88_2673 and UMNK88_2674
   Rhea 38715, 38718; MetaNetX MNXR96691

76. Choline transport via proton symport (periplasm) (CHLt2pp)
   Choline [periplasm] + H+ [periplasm] → Choline [cytosol] + H+ [cytosol]
   Genes: UMNK88_361 or yeaV
   Rhea 28843, 28845; MetaNetX MNXR96692

77. CO2 transporter via diffusion (periplasm) (CO2tpp)
   CO2 [periplasm] ⇌ CO2 [cytosol]
   Genes: none (spontaneous)
   MetaNetX MNXR96810

78. Chitobiose transport via PEP:Pyr PTS (periplasm) (CHTBSptspp)
   N,N'-diacetylchitobiose [periplasm] + Phosphoenolpyruvate [cytosol] → Diacetylchitobiose-6-phosphate [cytosol] + Pyruvate [cytosol]
   Genes: ptsP [UMNK88_3018]
   MetaNetX MNXR138170

79. Coprogen transport via ABC system (periplasm) (CPGNabcpp)
   ATP [cytosol] + Coprogen [periplasm] + H2O [cytosol] → ADP [cytosol] + Coprogen [cytosol] + H+ [cytosol] + Phosphate [cytosol]
   Genes: UMNK88_157 and UMNK88_155 and UMNK88_156
   MetaNetX MNXR96873

80. Cytosine transport in via proton symport (periplasm) (CSNt2pp)
   Cytosine [periplasm] + H+ [periplasm] → Cytosine [cytosol] + H+ [cytosol]
   Genes: ncs1 [UMNK88_385]
   Rhea 29937, 29935; MetaNetX MNXR96929

81. Crotonobetaine transport via ABC system (periplasm) (CTBTabcpp)
   ATP [cytosol] + Crotonobetaine [periplasm] + H2O [cytosol] → ADP [cytosol] + Crotonobetaine [cytosol] + H+ [cytosol] + Phosphate [cytosol]
   Genes: proV [UMNK88_3346] and UMNK88_3347 and UMNK88_3348
   MetaNetX MNXR96938

82. Cronobetaine outward transport (H+ antiport) (CTBTt2rpp)
   Crotonobetaine [periplasm] + H+ [periplasm] ⇌ Crotonobetaine [cytosol] + H+ [cytosol]
   Genes: UMNK88_4975
   MetaNetX MNXR96939

83. L-carnitine transport via ABC system (periplasm) (CRNabcpp)
   ATP [cytosol] + L-Carnitine [periplasm] + H2O [cytosol] → ADP [cytosol] + L-Carnitine [cytosol] + H+ [cytosol] + Phosphate [cytosol]
   Genes: proV [UMNK88_3346] and UMNK88_3347 and UMNK88_3348
   Rhea 38719, 38722; MetaNetX MNXR96905

84. L-carnitine outward transport (H+ antiport) (CRNt2rpp)
   L-Carnitine [periplasm] + H+ [periplasm] ⇌ L-Carnitine [cytosol] + H+ [cytosol]
   Genes: UMNK88_4975
   MetaNetX MNXR96907

85. Carnitine/butyrobetaine antiporter (periplasm) (CRNt7pp)
   L-Carnitine [periplasm] + Gamma-butyrobetaine [cytosol] → L-Carnitine [cytosol] + Gamma-butyrobetaine [periplasm]
   Genes: UMNK88_40
   Rhea 29427, 29430; MetaNetX MNXR96908

86. Cyanate transport via proton symport (periplasm) (CYNTt2pp)
   Cyanate [periplasm] + H+ [periplasm] → Cyanate [cytosol] + H+ [cytosol]
   Genes: UMNK88_390
   Rhea 29233, 29232; MetaNetX MNXR96962

87. D-cysteine uptake via ABC system (periplasm) (CYSDabcpp)
   ATP [cytosol] + D-Cysteine [periplasm] + H2O [cytosol] → ADP [cytosol] + D-Cysteine [cytosol] + H+ [cytosol] + Phosphate [cytosol]
   MetaNetX MNXR96996

88. D-alanine transport in via proton symport (periplasm) (DALAt2pp)
   D-Alanine [periplasm] + H+ [periplasm] → D-Alanine [cytosol] + H+ [cytosol]
   Genes: UMNK88_5155
   Rhea 28903, 28904; MetaNetX MNXR97135

89. M-diaminopimelic acid ABC transport (periplasm) (DAPabcpp)
   Meso-2,6-Diaminoheptanedioate [periplasm] + ATP [cytosol] + H2O [cytosol] → Meso-2,6-Diaminoheptanedioate [cytosol] + ADP [cytosol] + H+ [cytosol] + Phosphate [cytosol]
   MetaNetX MNXR97146

90. Cytidine transport in via proton symport (periplasm) (CYTDt2pp_copy1)
   Cytidine [periplasm] + H+ [periplasm] → Cytidine [cytosol] + H+ [cytosol]
   Genes: UMNK88_2992 or UMNK88_3663
   Rhea 29986, 29984; MetaNetX MNXR97044

91. Cytidine transport in via proton symport (periplasm) (CYTDt2pp_copy2)
   Cytidine [periplasm] + H+ [periplasm] ⇌ Cytidine [cytosol] + H+ [cytosol]
   Genes: UMNK88_3007
   Rhea 29986, 29984; MetaNetX MNXR97044

92. D-lactate transport via proton symport (periplasm) (D_LACt2pp)
   H+ [periplasm] + D-Lactate [periplasm] ⇌ H+ [cytosol] + D-Lactate [cytosol]
   Genes: UMNK88_3724
   MetaNetX MNXR97838

93. Deoxycytidine transport in via proton symport (periplasm) (DCYTt2pp)
   Deoxycytidine [periplasm] + H+ [periplasm] → Deoxycytidine [cytosol] + H+ [cytosol]
   Genes: UMNK88_2992 or UMNK88_3663
   Rhea 29975, 29976; MetaNetX MNXR97209

94. Deoxyadenosine transport in via proton symport (periplasm) (DADNt2pp)
   Deoxyadenosine [periplasm] + H+ [periplasm] → Deoxyadenosine [cytosol] + H+ [cytosol]
   Genes: UMNK88_3663 or UMNK88_2992
   Rhea 29982, 29979; MetaNetX MNXR97080

95. 2-dehydro-3-deoxy-D-gluconate transport via proton symport, reversible (periplasm) (DDGLCNt2rpp)
   2-Dehydro-3-deoxy-D-gluconate [periplasm] + H+ [periplasm] ⇌ 2-Dehydro-3-deoxy-D-gluconate [cytosol] + H+ [cytosol]
   Genes: kdgT [UMNK88_4747]
   Rhea 29945, 29943; MetaNetX MNXR138207

96. Deoxyguanosine transport in via proton symport (periplasm) (DGSNt2pp)
   Deoxyguanosine [periplasm] + H+ [periplasm] → Deoxyguanosine [cytosol] + H+ [cytosol]
   Genes: UMNK88_3663
   MetaNetX MNXR97325

97. Dihydroxyacetone transport via facilitated diffusion (periplasm) (DHAtpp)
   Dihydroxyacetone [periplasm] ⇌ Dihydroxyacetone [cytosol]
   MetaNetX MNXR97367

98. Deoxyinosine transport in via proton symport (periplasm) (DINSt2pp)
   Deoxyinosine [periplasm] + H+ [periplasm] → Deoxyinosine [cytosol] + H+ [cytosol]
   Genes: UMNK88_3663
   Rhea 29971, 29972; MetaNetX MNXR97465

99. Ethanolamine transport in via proton symport (ETHAt2pp)
   Ethanolamine [periplasm] + H+ [periplasm] → Ethanolamine [cytosol] + H+ [cytosol]
   MetaNetX MNXR97975

100. Dimethyl sulfoxide transport via diffusion (periplasm) (DMSOtpp)
   Dimethyl sulfoxide [periplasm] ⇌ Dimethyl sulfoxide [cytosol]
   Genes: none (spontaneous)
   Rhea 29700, 29701; MetaNetX MNXR97533

101. Ethanesulfonate transport via ABC system (periplasm) (ETHSO3abcpp)
   ATP [cytosol] + Ethanesulfonate [periplasm] + H2O [cytosol] → ADP [cytosol] + Ethanesulfonate [cytosol] + H+ [cytosol] + Phosphate [cytosol]
   Genes: UMNK88_1091 and UMNK88_1088 and UMNK88_1089
   MetaNetX MNXR97977

102. Ethanol reversible transport via diffusion (periplasm) (ETOHtrpp)
   Ethanol [periplasm] ⇌ Ethanol [cytosol]
   Genes: none (spontaneous)
   Rhea 35269, 35267; MetaNetX MNXR97980

103. Fructose-6-phosphate transport via phosphate antiport (periplasm) (F6Pt6_2pp)
   D-Fructose 6-phosphate [periplasm] + 2 Phosphate [cytosol] → D-Fructose 6-phosphate [cytosol] + 2 Phosphate [periplasm]
   Genes: UMNK88_4475
   MetaNetX MNXR99079

104. Deoxyuridine transport in via proton symport (periplasm) (DURIt2pp)
   Deoxyuridine [periplasm] + H+ [periplasm] → Deoxyuridine [cytosol] + H+ [cytosol]
   Genes: UMNK88_3663 or UMNK88_2992
   Rhea 29970, 29969; MetaNetX MNXR97820

105. D-serine transport in via proton symport (periplasm) (DSERt2pp)
   H+ [periplasm] + D-Serine [periplasm] → H+ [cytosol] + D-Serine [cytosol]
   Genes: UMNK88_5155
   MetaNetX MNXR97798

106. Formaldehyde transport via diffusion (periplasm) (FALDtpp)
   Formaldehyde [periplasm] ⇌ Formaldehyde [cytosol]
   Genes: none (spontaneous)
   MetaNetX MNXR99238

107. Enterochelin transport (secretion) (FEENTERtpp)
   Enterochelin [cytosol] + H+ [periplasm] → Enterochelin [periplasm] + H+ [cytosol]
   Genes: entS [UMNK88_624]
   Rhea 29435, 29438; MetaNetX MNXR99550

108. Fructoselysine transport via proton symport (periplasm) (FRULYSt2pp)
   Fructoselysine [periplasm] + H+ [periplasm] → Fructoselysine [cytosol] + H+ [cytosol]
   Genes: UMNK88_4136
   MetaNetX MNXR99656

109. D-fructuronate transport via proton symport, reversible (periplasm) (FRUURt2rpp)
   D-Fructuronate [periplasm] + H+ [periplasm] ⇌ D-Fructuronate [cytosol] + H+ [cytosol]
   Genes: UMNK88_5241
   Rhea 28871, 28873; MetaNetX MNXR99658

110. Fructose transport via PEP:Pyr PTS (f6p generating) (periplasm) (FRUpts2pp)
   D-Fructose [periplasm] + Phosphoenolpyruvate [cytosol] → D-Fructose 6-phosphate [cytosol] + Pyruvate [cytosol]
   Genes: UMNK88_2287 and UMNK88_2288 and UMNK88_2289 and UMNK88_3017 and ptsP [UMNK88_3018]
   MetaNetX MNXR99662

111. D-fructose transport via PEP:Pyr PTS (periplasm) (FRUptspp)
   D-Fructose [periplasm] + Phosphoenolpyruvate [cytosol] → D-Fructose 1-phosphate [cytosol] + Pyruvate [cytosol]
   Genes: UMNK88_2712 and UMNK88_2714 and UMNK88_3017 and ptsP [UMNK88_3018]
   MetaNetX MNXR99661

112. L-fucose transport via proton symport (periplasm) (FUCtpp)
   L-Fucose [periplasm] + H+ [periplasm] ⇌ L-Fucose [cytosol] + H+ [cytosol]
   Genes: fucP [UMNK88_3486]
   MetaNetX MNXR99703

113. Fumarate transport via proton symport (2 H) (periplasm) (FUMt2_2pp)
   Fumarate [periplasm] + 2 H+ [periplasm] → Fumarate [cytosol] + 2 H+ [cytosol]
   Genes: UMNK88_4307
   Rhea 29332, 29334; MetaNetX MNXR99711

114. Fumarate transport via proton symport (3 H) (periplasm) (FUMt2_3pp)
   Fumarate [periplasm] + 3 H+ [periplasm] → Fumarate [cytosol] + 3 H+ [cytosol]
   Genes: UMNK88_5076 or UMNK88_4987 or dcuC [UMNK88_657]
   MetaNetX MNXR99712

115. Sn-glycerol-3-phosphocholine transport via ABC system (periplasm) (G3PCabcpp)
   ATP [cytosol] + Sn-Glycero-3-phosphocholine [periplasm] + H2O [cytosol] → ADP [cytosol] + Sn-Glycero-3-phosphocholine [cytosol] + H+ [cytosol] + Phosphate [cytosol]
   Genes: UMNK88_4220 and UMNK88_4221 and UMNK88_4218 and UMNK88_4219
   MetaNetX MNXR99873

116. Sn-glycerol-3-phosphoethanolamine transport via ABC system (periplasm) (G3PEabcpp)
   ATP [cytosol] + Sn-Glycero-3-phosphoethanolamine [periplasm] + H2O [cytosol] → ADP [cytosol] + Sn-Glycero-3-phosphoethanolamine [cytosol] + H+ [cytosol] + Phosphate [cytosol]
   Genes: UMNK88_4220 and UMNK88_4221 and UMNK88_4218 and UMNK88_4219
   MetaNetX MNXR99883